LINC02072 (Homo sapiens): relations recorded in Comparative Toxicogenomics Database

LINC02072 is affected by bisphenol A [PMID 31715268]; leflunomide [PMID 28988120].